Effects of CYP2S1 depletion on mTOR signaling
A transcriptomic approach to elucidate the physiological significance of human cytochrome P450 2S1 in bronchial epithelial cells. Thushara W Madanayake, et al. BMC Genomics. 2013;14:833-833. PMC3884200, F5

The effects of CYP2S1 depletion on mTOR signaling. Heat map data transposed onto the KEGG mTOR signaling pathway. Grey indicates no significant change in expression. Gold represents very low expression (i.e. base mean average value is <1.5). Shades of red and blue indicate a significant (p < 0.05) increase and decrease in expression in CYP2S1 depleted cells, respectively. Numerical values represent fold change in RNA-seq. * indicates the significant (p <0.05).

Possible Homo sapiens genes, matched automatically to the figure's text: MTOR, IGF1, IRS1, PTEN, PIK3R1, PRKCA, PDPK1, AKT1, RICTOR, HIF1A, VEGFA, AKT1S1, TSC1, RPS6, RHEB, TSC2, EIF4EBP1, EIF4E, RPTOR, DDIT4, ULK1, ULK2, AA1, IKBKB, TNF, STK11, STRADA, BRAF, CAB39
